Reaction: N-acetyl-L-glutamate (MNXM1370620) + H2O (WATER) = (S)-lactate (MNXM1371363) + L-threonine (MNXM142)
Not balanced or not checked.

The same reaction in each source database:
- ModelSEED: H2O + 3 H+ + N-Acetyl-L-glutamate = L-Lactate + L-Threonine

Names: Dehydropeptidase II; AMINOACYLASE-RXN.c.chlamyexp.ACETYL-GLU_L-LACTATE_THR; Acylase I; Aminoacylase; Aminoacylase I; Benzamidase; Hippuricase; Histozyme; N-acyl-aliphatic-L-amino acid amidohydrolase
EC numbers: 3.5.1.14 (N-acyl-aliphatic-L-amino acid amidohydrolase)
Source identifiers: ModelSEED rxn38865
MetaNetX MNXR182570
